SLC39A8 (Homo sapiens): relations recorded in Comparative Toxicogenomics Database
Gene-to-gene relations here were derived automatically, often by joining two papers through a shared chemical. They need not mean that one gene acts on the other.

SLC39A8 catalyses a step that precedes the step catalysed by CP [PMID 12572680, 20655381, 22898811]; FXN [PMID 17101455, 22898811]; IL1A [PMID 2458983, 18390834]; MTF1 [PMID 22345571, 26102734, 26529669]; NQO1 [PMID 17178108, 22898811].
SLC39A8 changes the state of A1BG [PMID 18390834, 22345571, 23896426, 26102734, 34822840]; A2M [PMID 18390834, 22345571, 23896426, 26102734, 34822840]; ADRB2 [PMID 11752207, 16567806, 18390834]; AFM [PMID 22345571, 23896426, 26102734, 34822840]; AGT [PMID 18390834, 22345571, 23896426, 26102734, 34822840]; AHR [PMID 18556457, 23135549, 25596134, 29502740]; AHSG [PMID 18390834, 23896426]; AKT1 [PMID 18556457]; ALB [PMID 17034863, 17274600, 18390834, 22345571, 23896426, 26102734 and 1 more]; ALDOA [PMID 14534351, 18390834]; ALG2 [PMID 18390834, 18997320]; AMBP [PMID 18390834, 22345571, 23896426, 26102734, 34822840]; ANG [PMID 18556457, 26138014]; APCS [PMID 18390834, 22345571, 23896426, 26102734, 34822840]; APLP1 [PMID 18390834, 24855651]; APLP2 [PMID 18390834, 24855651]; APOA1 [PMID 18390834, 22345571, 23896426, 26102734, 34822840]; APOA2 [PMID 18390834, 22345571, 23896426, 26102734, 34822840]; APOA4 [PMID 18390834, 22345571, 23896426, 26102734, 34822840]; APOB [PMID 18390834, 22345571, 23896426, 26102734, 34822840]; APOE [PMID 18390834, 22345571, 23896426, 26102734, 34822840]; APOL1 [PMID 18390834, 23896426]; APP [PMID 15699049, 15993987, 16266835, 16325427, 16404590, 16648635 and 9 more]; AR [PMID 11751618, 18556457]; ARNT [PMID 11739637, 18390834].
SLC39A8 changes the state of ASPA [PMID 17027983, 17194761, 18390834]; ATXN3 [PMID 17300980, 18390834]; AZGP1 [PMID 22345571, 23896426, 26102734, 34822840]; B2M [PMID 22345571, 22995156, 26102734, 33857584, 34822840]; BCL2L1 [PMID 10970901, 22345571, 26102734, 34822840]; BDKRB1 [PMID 11880373, 18390834]; BGLAP [PMID 22345571, 26102734, 31756223, 34822840]; BID [PMID 10970901, 16421179, 16606632, 18390834, 18556457, 21252392 and 5 more]; C1QB [PMID 18390834, 22345571, 23896426, 26102734, 34822840]; C1QC [PMID 18390834, 22345571, 23896426, 26102734, 34822840]; C1R [PMID 18390834, 22345571, 23896426, 26102734, 34822840]; C1S [PMID 18390834, 22345571, 23896426, 26102734, 34822840]; C3 [PMID 18390834, 22345571, 23896426, 26102734, 34822840]; C4B [PMID 18390834, 22345571, 23896426, 26102734, 34822840]; C4BPA [PMID 18390834, 22345571, 23896426, 26102734, 34822840]; C4BPB [PMID 18390834, 23896426]; C5 [PMID 18390834, 22345571, 23896426, 26102734, 34822840]; C6 [PMID 18390834, 23896426]; C8A [PMID 18390834, 23896426]; C8B [PMID 18390834, 23896426]; C8G [PMID 18390834, 22345571, 23896426, 26102734, 34822840]; CALML5 [PMID 22345571, 23896426, 26102734, 34822840]; CASP1 [PMID 18556457, 26809137, 30796460, 35650140]; CASP12 [PMID 19442655, 22345571, 26102734, 34822840, 37300854]; CASP3 [PMID 16264267, 16472982, 16478757, 16597613, 16785314, 16799065 and 50 more].
SLC39A8 changes the state of CASP7 [PMID 22345571, 26102734, 34822840, 37300854]; CASP9 [PMID 18390834, 18556457, 19442655, 22345571, 23405080, 24419708 and 4 more]; CCL17 [PMID 18556457, 26138014]; CCL2 [PMID 18556457, 36416909]; CCL3 [PMID 18556457, 36416909]; CCL5 [PMID 18556457, 26138014]; CCL8 [PMID 18556457, 26138014]; CCND1 [PMID 18556457, 20219890, 22345571, 24015267, 26102734, 34822840]; CCNE1 [PMID 20839231, 22345571, 26102734, 34822840]; CCS [PMID 15736924, 18390834]; CDC20 [PMID 18556457, 20054826]; CDC27 [PMID 18556457, 20054826]; CDH1 [PMID 16844947, 18390834, 18556457, 18791180, 22345571, 26102734 and 1 more]; CDK1 [PMID 20839231, 22345571, 26102734, 34822840]; CDKN1A [PMID 20839231, 22345571, 26102734, 34822840]; CFB [PMID 18390834, 22345571, 23896426, 26102734, 34822840]; CFH [PMID 18390834, 22345571, 23896426, 26102734, 34822840]; CFI [PMID 18390834, 22345571, 23896426, 26102734, 34822840]; CLU [PMID 18390834, 22345571, 23896426, 26102734, 34822840]; CP [PMID 18390834, 22345571, 23896426, 26102734, 34822840]; CPN1 [PMID 18390834, 23896426]; CPN2 [PMID 18390834, 23896426]; CSF2 [PMID 18556457, 30572105]; CSNK2A1 [PMID 18390834, 22317921]; CTNNB1 [PMID 16844947, 18390834].
SLC39A8 changes the state of CTSL [PMID 18556457, 25639782]; CXCL12 [PMID 18556457, 22345571, 24015267, 26102734, 26138014, 34822840]; CXCL8 [PMID 16606632, 17391980, 18390834, 18556457, 20399800, 21842098 and 4 more]; CYP1A1 [PMID 18556457, 23135549, 25596134, 29502740]; DCD [PMID 18390834, 22345571, 23896426, 26102734, 34822840]; DSG1 [PMID 22345571, 23896426, 26102734, 34822840]; DSP [PMID 18390834, 22345571, 23896426, 26102734, 34822840]; EEF1A1 [PMID 14534351, 18390834]; EGFR [PMID 22345571, 26102734, 31468104, 34822840]; EGLN1 [PMID 16649251, 22898811]; ENO1 [PMID 14534351, 18390834]; EPAS1 [PMID 22345571, 26102734, 34822840, 35504338]; EPO [PMID 10866824, 22345571, 26102734, 34822840]; ERG [PMID 18556457, 29571895]; ERN1 [PMID 18556457, 33813002]; ESR1 [PMID 10770491, 11751618, 14640689, 18390834, 18556457, 20219890 and 5 more]; F11 [PMID 22345571, 23896426, 26102734, 34822840]; F12 [PMID 18390834, 22345571, 23896426, 26102734, 34822840]; F13B [PMID 18390834, 23896426]; F2 [PMID 18390834, 22345571, 23896426, 26102734, 34822840]; F5 [PMID 22345571, 23896426, 26102734, 34822840]; FCN3 [PMID 18390834, 22345571, 23896426, 26102734, 34822840]; FEN1 [PMID 20622253, 22898811]; FGA [PMID 18390834, 23896426]; FN1 [PMID 18390834, 22345571, 23896426, 26102734, 34822840].
SLC39A8 changes the state of FOS [PMID 22345571, 24015267, 26102734, 34822840]; FTH1 [PMID 17070541, 22898811]; FTL [PMID 12644586, 16790936, 22345571, 22898811, 26102734, 34822840]; FTMT [PMID 12644586, 22898811]; FXN [PMID 16911956, 22898811]; GAPDH [PMID 14534351, 18390834]; GC [PMID 22345571, 23896426, 26102734, 34822840]; GCLC [PMID 18390834]; GH1 [PMID 12915731, 18390834]; GLRA1 [PMID 16842826, 18390834]; GSN [PMID 18390834, 22345571, 23896426, 26102734, 34822840]; HBA1 [PMID 18390834, 22345571, 22898811, 23896426, 26102734, 34822840]; HBA2 [PMID 18390834, 22345571, 22898811, 23896426, 26102734, 34822840]; HBB [PMID 18390834, 22345571, 23896426, 26102734, 34822840]; HBEGF [PMID 12972402, 18390834]; HDAC1 [PMID 16439135, 18390834]; HDAC4 [PMID 16439135, 18390834]; HDAC8 [PMID 16681389, 18390834, 22898811]; HIF1A [PMID 10866824, 11739637, 18390834, 22345571, 26102734, 34822840 and 1 more]; HMOX1 [PMID 17244614, 18390834, 22345571, 26102734, 34822840]; HP [PMID 18390834, 22345571, 23896426, 26102734, 34822840]; HPR [PMID 18390834, 22345571, 23896426, 26102734, 34822840]; HPX [PMID 18390834, 22345571, 23896426, 26102734, 34822840]; HRG [PMID 18390834, 22345571, 23896426, 26102734, 34822840]; HRNR [PMID 18390834, 22345571, 23896426, 26102734, 34822840].
SLC39A8 changes the state of HSF1 [PMID 11341981, 16460681, 17244614, 18390834, 18556457, 22345571 and 2 more]; HSPA1A [PMID 16460681, 17244614, 18390834, 22345571, 26102734, 34822840]; ICAM1 [PMID 16606632, 18390834]; IFNG [PMID 15799959, 17150331, 18390834, 18556457, 22898811, 30572105]; IGF1 [PMID 9648927, 18390834, 22345571, 26102734, 34822840]; IGF1R [PMID 9648927, 18390834, 22345571, 26102734, 34822840]; IGF2 [PMID 9648927, 18390834, 22345571, 26102734, 34822840]; IGFALS [PMID 18390834, 22345571, 23896426, 26102734, 34822840]; IGFBP4 [PMID 18556457, 26138014]; IGH [PMID 18390834, 22345571, 23896426, 26102734, 34822840]; IGHA1 [PMID 18390834, 22345571, 23896426, 26102734, 34822840]; IGHG1 [PMID 18390834, 22345571, 23896426, 26102734, 34822840]; IGHG4 [PMID 18390834, 22345571, 23896426, 26102734, 34822840]; IGHM [PMID 18390834, 22345571, 23896426, 26102734, 34822840]; IGK [PMID 18390834, 22345571, 23896426, 26102734, 34822840]; IGKV1-17 [PMID 18390834, 23896426]; IGKV3-20 [PMID 18390834, 22345571, 23896426, 26102734, 34822840]; IGKV3D-15 [PMID 18390834, 22345571, 23896426, 26102734, 34822840]; IGL [PMID 18390834, 22345571, 23896426, 26102734, 34822840]; IGLV3-21 [PMID 18390834, 22345571, 23896426, 26102734, 34822840]; IKBKB [PMID 17029595, 18390834]; IL10 [PMID 17150331, 18390834, 22345571, 26102734, 34822840, 36094808]; IL12B [PMID 18556457, 36416909]; IL18 [PMID 18556457, 22345571, 26102734, 30796460, 34510229, 34822840]; IL1B [PMID 2107032, 8980878, 9368606, 18390834, 18556457, 22345571 and 7 more].
SLC39A8 changes the state of IL2 [PMID 22345571, 26102734, 34822840, 36094808]; IL3 [PMID 1530641, 18390834]; IL4 [PMID 22345571, 26102734, 34822840, 36094808]; IL6 [PMID 7536360, 16606632, 18390834, 18556457, 20399800, 20934533 and 9 more]; IL6ST [PMID 16606632, 18390834]; INS [PMID 16362452, 16969698, 18390834, 18556457, 22345571, 26102734 and 3 more]; ITIH1 [PMID 18390834, 22345571, 23896426, 26102734, 34822840]; ITIH2 [PMID 18390834, 22345571, 23896426, 26102734, 34822840]; ITIH3 [PMID 18390834, 23896426]; ITIH4 [PMID 18390834, 22345571, 23896426, 26102734, 34822840]; JCHAIN [PMID 18390834, 22345571, 23896426, 26102734, 34822840]; JUN [PMID 18556457, 20219890, 22345571, 24015267, 26102734, 34822840]; JUP [PMID 18390834, 22345571, 23896426, 26102734, 34822840]; KITLG [PMID 18556457, 26138014]; KLK3 [PMID 17253189, 18390834]; KLKB1 [PMID 18390834, 22345571, 23896426, 26102734, 34822840]; KNG1 [PMID 18390834, 22345571, 23896426, 26102734, 34822840]; KRT1 [PMID 18390834, 22345571, 23896426, 26102734, 34822840]; KRT10 [PMID 18390834, 22345571, 23896426, 26102734, 34822840]; KRT14 [PMID 18390834, 22345571, 23896426, 26102734, 34822840]; KRT16 [PMID 18390834, 22345571, 23896426, 26102734, 34822840]; KRT17 [PMID 22345571, 23896426, 26102734, 34822840]; KRT2 [PMID 18390834, 22345571, 23896426, 26102734, 34822840]; KRT5 [PMID 18390834, 22345571, 23896426, 26102734, 34822840]; KRT6A [PMID 18390834, 22345571, 23896426, 26102734, 34822840].
SLC39A8 changes the state of KRT6B [PMID 22345571, 23896426, 26102734, 34822840]; KRT6C [PMID 22345571, 23896426, 26102734, 34822840]; KRT78 [PMID 22345571, 23896426, 26102734, 34822840]; KRT9 [PMID 18390834, 22345571, 23896426, 26102734, 34822840]; LATS1 [PMID 18390834, 35027733]; LATS2 [PMID 18390834, 35027733]; LBP [PMID 18390834, 22345571, 23896426, 26102734, 34822840]; LCN2 [PMID 18556457, 27888128]; LMNA [PMID 18556457, 28229933]; LMNB1 [PMID 18556457, 28229933]; LMNB2 [PMID 18556457, 28229933]; LRG1 [PMID 22345571, 23896426, 26102734, 34822840]; MAD2L1 [PMID 18556457, 20054826]; MDM2 [PMID 16965791, 18390834]; MDM4 [PMID 16965791, 18390834]; MGMT [PMID 12549918, 12974631, 18390834]; MID1 [PMID 16529770, 18390834]; MMP1 [PMID 18556457, 30572105]; MMP12 [PMID 18556457, 30572105]; MMP2 [PMID 18556457, 22345571, 23811327, 26102734, 27510461, 28527916 and 3 more]; MMP3 [PMID 12972402, 18390834, 18556457, 30572105]; MMP7 [PMID 18556457, 30572105]; MMP9 [PMID 16606632, 17137715, 18390834, 18556457, 20049202, 22345571 and 6 more]; MST1 [PMID 22345571, 23896426, 26102734, 34822840]; MT1A [PMID 8924612, 10364181, 10548558, 10610721, 10681536, 11301334 and 21 more].
SLC39A8 changes the state of MT2A [PMID 1459136, 10364181, 10610721, 10681536, 10716985, 10830841 and 22 more]; MT3 [PMID 10364181, 10610721, 10681536, 11087412, 11301334, 11994011 and 32 more]; MTF1 [PMID 1459136, 16460681, 18390834, 18556457, 21883094, 22057392 and 6 more]; MYC [PMID 18556457, 20219890, 22345571, 24015267, 26102734, 34822840]; NAT1 [PMID 18556457, 20810355]; NAT2 [PMID 18556457, 20810355]; NCOA2 [PMID 18556457, 21229763]; NEIL1 [PMID 20622253, 22898811]; NEIL2 [PMID 20622253, 22898811]; NFE2L2 [PMID 15521073, 18556457]; NFKBIA [PMID 17029595, 18390834]; NME1 [PMID 14534351, 18390834]; NOTCH1 [PMID 18556457, 25118938]; NOTCH4 [PMID 18556457, 25118938]; NR3C1 [PMID 2298732, 22345571, 26102734, 34822840]; OGG1 [PMID 15760895, 22345571, 26102734, 34822840]; ORM1 [PMID 22345571, 23896426, 26102734, 34822840]; ORM2 [PMID 18390834, 22345571, 23896426, 26102734, 34822840]; P4HB [PMID 14534351, 18390834]; PARP1 [PMID 15966574, 16472982, 16785314, 16799065, 18390834, 18556457 and 29 more]; PDIA3 [PMID 14534351, 18390834]; PGLYRP2 [PMID 14506276, 18390834, 23896426]; PIP [PMID 22345571, 23896426, 26102734, 34822840]; PLG [PMID 18390834, 23896426]; POLB [PMID 20622253, 22898811].
SLC39A8 changes the state of PON1 [PMID 18390834, 22345571, 23896426, 26102734, 34822840]; PPBP [PMID 18556457, 22345571, 23896426, 26102734, 26138014, 34822840]; PPP2CA [PMID 18556457, 24962574]; PRDX1 [PMID 14534351, 18390834]; PRLR [PMID 12915731, 18390834]; PSPH [PMID 14534351, 18390834]; PTK2 [PMID 12107073, 15254339, 15966574, 16264267, 16339863, 16478757 and 53 more]; PZP [PMID 18390834, 22345571, 23896426, 26102734, 34822840]; RHOA [PMID 18556457, 26220685]; S100A2 [PMID 17050004, 17239974, 18390834]; S100A7 [PMID 18390834, 22345571, 23896426, 26102734, 34822840]; S100A8 [PMID 17050004, 18390834]; S100A9 [PMID 17050004, 18390834]; SELENOP [PMID 18390834, 22345571, 23896426, 26102734, 34822840]; SEMG1 [PMID 16582407, 18390834]; SEMG2 [PMID 17253189, 18390834]; SERPINA1 [PMID 18390834, 22345571, 23896426, 26102734, 34822840]; SERPINA3 [PMID 18390834, 22345571, 23896426, 26102734, 34822840]; SERPINA4 [PMID 18390834, 22345571, 23896426, 26102734, 34822840]; SERPINA5 [PMID 17253189, 18390834, 22345571, 23896426, 26102734, 34822840]; SERPINA6 [PMID 18390834, 23896426]; SERPIND1 [PMID 18390834, 22345571, 23896426, 26102734, 34822840]; SERPINE1 [PMID 22345571, 26102734, 33952801, 34822840]; SERPING1 [PMID 22345571, 23896426, 26102734, 34822840]; SHBG [PMID 18390834, 23896426].
SLC39A8 changes the state of SIRT1 [PMID 18556457, 30796460]; SIVA1 [PMID 16683188, 18390834]; SLC15A1 [PMID 18390834, 21712612]; SLC30A2 [PMID 18556457, 35027733]; SLC39A7 [PMID 18390834, 22317921]; SLC40A1 [PMID 20655381, 22898811]; SLC5A1 [PMID 18390834, 20073493, 22345571, 26102734, 34822840]; SLC6A4 [PMID 16272152, 22345571, 26102734, 34822840]; SOD1 [PMID 16440303, 16583143, 17888947, 18390834, 18556457, 19325915 and 4 more]; SP1 [PMID 15760895, 18390834, 20073493, 22345571, 24015267, 26102734 and 1 more]; SRC [PMID 22345571, 26102734, 31468104, 34822840]; STAT3 [PMID 18556457, 33813002]; TF [PMID 2039817, 8782865, 11193083, 15214510, 16564538, 16631400 and 14 more]; TGFB1 [PMID 18556457, 26138014]; TNF [PMID 2107032, 7536360, 8980878, 18390834, 18556457, 20105457 and 10 more]; TNFAIP3 [PMID 18390834, 21035309]; TP53 [PMID 10531375, 16768444, 16909841, 17327663, 18390834, 18556457 and 6 more]; TP63 [PMID 18556457, 25446071]; TP73 [PMID 17170001, 18390834, 18556457, 25446071]; TPI1 [PMID 14534351, 18390834]; TRAF1 [PMID 18390834, 21035309]; TTR [PMID 17630783, 18390834, 22345571, 23896426, 26102734, 34822840]; TUFM [PMID 14534351, 18390834]; TXNRD1 [PMID 15521073, 18556457]; VDR [PMID 18556457, 21229763].
SLC39A8 changes the state of VEGFA [PMID 16606632, 18390834, 21425301, 22345571, 26102734, 34822840]; VTN [PMID 18390834, 22345571, 23896426, 26102734, 34822840]; VWF [PMID 18556457, 29571895]; XAF1 [PMID 22345571, 26102734, 28507149, 34822840]; XBP1 [PMID 18556457, 30796460]; XPA [PMID 10783332, 15265038, 17512921, 18390834, 22345571, 26102734 and 2 more].
SLC39A8 controls expression of BAK1 [PMID 30342059]; BAX [PMID 30342059]; BCL2 [PMID 30342059]; SP1.
SLC39A8 controls production of cadmium atom [PMID 34822840].
SLC39A8 has its expression controlled by NOG [PMID 27188386]; TNF.
SLC39A8 is affected by 17beta-estradiol [PMID 15289156, 16474171, 19167446, 20660070]; 3,3',4,4',5-pentachlorobiphenyl [PMID 23146750]; 3-isobutyl-1-methyl-7H-xanthine [PMID 16997883]; 8-Br-cAMP [PMID 16997883]; Bisphenol B [PMID 32387340]; Enterolactone [PMID 19167446]; Resveratrol [PMID 19167446]; aflatoxin B1 [PMID 27153756]; all-trans-retinoic acid [PMID 23724009, 33167477]; benzo[a]pyrene [PMID 27901495]; benzoates [PMID 29472718]; beta-naphthoflavone [PMID 32858204]; bisphenol A [PMID 16474171, 25181051, 34585602]; cadmium atom [PMID 18556457, 34822840, 35301059, 37325564]; cadmium dichloride [PMID 23811327, 25653005, 27647474]; cadmium sulfate [PMID 30051583]; calcitriol [PMID 20089671]; copper(II) sulfate [PMID 19549813]; coumestrol [PMID 19167446]; cyclosporin A [PMID 22147139]; dexamethasone [PMID 16997883]; dorsomorphin [PMID 27188386]; doxorubicin [PMID 29803840]; genistein [PMID 15289156, 16474171]; isotretinoin [PMID 20436886].
SLC39A8 is affected by mercury dibromide [PMID 26272509, 27188386]; methylmercury chloride [PMID 26272509, 34822840]; nickel atom [PMID 24768652, 25583101]; panobinostat [PMID 26272509, 27188386]; phenobarbital [PMID 19159669, 23091169]; phenylmercury acetate [PMID 26272509, 27188386]; polychlorobiphenyl [PMID 16474171]; progesterone [PMID 20660070]; propanal [PMID 26079696]; quercitrin [PMID 25193878]; silver molecular entity [PMID 29703973]; sodium arsenite [PMID 21925251, 22714537, 29361514]; sunitinib [PMID 31533062]; trichostatin A [PMID 24935251, 26272509, 27188386]; triclosan [PMID 30510588]; valproic acid [PMID 23179753, 24383497, 24935251, 25192806, 25979313, 26272509 and 2 more]; vorinostat [PMID 26272509, 27188386]; zoledronic acid [PMID 24714768].